MNXR199510: reaction in the MetaNetX namespace

Reaction: 4-[1-methyl-2-(5-hydroxy)pyrrolidinyl]-3-oxobutanoate (MNXM1559581) = 4-(1-methyl-2-Delta1-pyrrolidinyl)-3-oxobutanoate (MNXM1559582) + H2O (WATER)
Mass and charge balanced.
Compounds:
- 4-[1-methyl-2-(5-hydroxy)pyrrolidinyl]-3-oxobutanoate (MNXM1559581; metacycM:CPD-25212), C9H15NO4, charge 0, SMILES C[NH+]1C(O)CCC1CC(=O)CC(=O)[O-]
- 4-(1-methyl-2-Delta1-pyrrolidinyl)-3-oxobutanoate (MNXM1559582; metacycM:CPD-25213), C9H13NO3, charge 0, SMILES C[N+]1=CCCC1CC(=O)CC(=O)[O-]
- H2O (WATER; mnx:WATER), H2O, charge 0, SMILES [H]O[H]

The same reaction in each source database:
- MetaCyc RXN-22758: 4-[1-methyl-2-(5-hydroxy)pyrrolidinyl]-3-oxobutanoate => 4-(1-methyl-2-Delta1-pyrrolidinyl)-3-oxobutanoate + H2O
